Category: Sodium myo-inositol cotransporter transporters
Organism: Homo sapiens
Source: scConnect, family

Members (2):
- SLC5A11, SLC5A3